Amplification and propagation of coagulation cascade (part 2 of 2)

Organism: Homo sapiens
Source: Reactome R-HSA-9769743

Part of: Coagulation pathway

Steps, following the curated links (steps without a link are placed after those that make their inputs), 15 in all:

Reaction 11: factor V -> factor Va + factor V activation peptide (thrombin catalyst)
This Reactome event describes thrombin (FIIa)-catalyzed cleavage of procofactor V (FV (29–2224)) at Arg737, Arg1046 and Arg1573, producing the heterodimeric FVa composed of heavy FV (29–737) and light FV (1574–2224) chains (Brummel KE et al., 2002; Orfeo T et al., 2004; reviewed by Camire RM & Bos MHA, 2009). The inhibitory B domain is released in two fragments, FV (738–1046) and FV (1047-1573).
FV circulates in the blood as an inactive procofactor composed of the following domains: A1-A2-B-A3-C1-C2. The B domain maintains FV in its inactive state via an electrostatic interaction between its basic region (BR) and acidic region (AR) (Bos MH & Camire RM, 2012; Camire RM, 2016; Dahlbäck B et al., 2017; Ruben EA et al., 2021; Mohammed BM et al., 2024). During the amplification phase, FV is activated by proteolytic cleavage at Arg737, Arg1046, and Arg1573 catalyzed by thrombin (factor IIa), releasing the inhibitory B domain (Monkovic DD & Tracy PB, 1990; Orfeo T et al., 2004; reviewed by Camire RM & Bos MHA, 2009). The B domain of FV is cleaved sequentially (Steen M & Dahlbäck B 2002; Dahlbäck B, 2023). This process begins with proteolysis at Arg737 and Arg1046, generating partially activated FVa intermediate forms that retain the acidic region (AR) (not shown here). The final cleavage at Arg1573 completely removes the B domain, fully converting FV into its activated form, FVa, which binds FXa with high-affinity (Bunce MW et al., 2013; Bos MHA & Camire RM, 2012; Ruben EA et al., 2021; Mohammed BM et al., 2023, 2024). The FVa:FXa complex, known as the prothrombinase complex, is assembled in the (Ca²⁺)-dependent manner on the cell surface, where FVa:FXa converts prothrombin (factor II, FII) to thrombin (FIIa), creating a positive feedback loop (Mann KG et al., 1988; reviewed by Stoilova-McPhie S, 2021).
Inputs: F5
Outputs: F5(738-1573) + factor Va
Takes place in: extracellular region
Enzyme or catalyst: FIIa, serine-type endopeptidase activity (EC 3.4.21.-)
Inhibited by: Extracellular thrombin inactivating complexes | SERPINE2:GAG:activated thrombin (factor IIa) [plasma membrane]
Where:
  factor Va = complex of Ca2+, F5(29-737), F5(1574-2224)
  FIIa = complex of 6 Ca2+, F2(364-622), F2(315-363)
  Extracellular thrombin inactivating complexes = any of activated thrombin (factor IIa):SERPIND1, thrombin:cleaved SERPINC1, SERPINA5:Activated protein C
  activated thrombin (factor IIa):SERPIND1 = complex of FIIa, SERPIND1
  thrombin:cleaved SERPINC1 = complex of FIIa, cleaved SERPINC1
  cleaved SERPINC1 = complex of SERPINC1(426-464), SERPINC1(33-425)
  SERPINA5:Activated protein C = complex of SERPINA5, Activated protein C
  Activated protein C = complex of 8xCbxE-3D-PROC(43-197), Ca2+, PROC(212-461)
  8xCbxE-3D-PROC(43-197): with L-gamma-carboxyglutamic acid at 71, L-gamma-carboxyglutamic acid at 68, L-gamma-carboxyglutamic acid at 67, L-gamma-carboxyglutamic acid at 62, L-gamma-carboxyglutamic acid at 61, L-gamma-carboxyglutamic acid at 58, L-gamma-carboxyglutamic acid at 56, L-gamma-carboxyglutamic acid at 49, (2S,3R)-3-hydroxyaspartic acid at 113
  SERPINE2:GAG:activated thrombin (factor IIa) = complex of activated thrombin (factor IIa), SERPINE2:GAG
  activated thrombin (factor IIa) = complex of 6 Ca2+, F2(364-622), F2(315-363)
  SERPINE2:GAG = complex of 2 SERPINE2, GAG
  GAG = glycosaminoglycan
Evidence (PubMed): 28671348, 12163491, 38007061, 2322551, 12070020, 33252728, 22707727, 27405668, 24014022, 33684942, 14982929, 3052293, 36862974, 36746318, 19765210
Follows, from another pathway: Exocytosis of platelet alpha granule contents (in Platelet degranulation); prothrombin -> activated thrombin (factor IIa) + thrombin activation peptide (Xa catalyst) (in Initiation of coagulation cascade)
Next: step 9

Reaction 12: factor VIII:von Willibrand factor multimer -> factor VIIIa + factor VIIIa B A3 acidic polypeptide + von Willibrand factor multimer
Following limited processing, factor VIII (FVIII) is secreted as a heterodimer consisting of a heavy chain (A1-A2-B) and a light chain (A3-C1-C2), linked by calcium ions (reviewed by Stoilova-McPhie S 2021; Childers KC et al., 2022). FVIII circulates in the bloodstream bound to von Willebrand factor (VWF), which stabilizes it and prevents FVIII degradation (Lollar P et al. 1988; Hill-Eubanks DC et al. 1989). During coagulation, FVIII is cleaved at R391, R759 and R1708, forming activated FVIII (FVIIIa), a heterotrimer of A1, A2, and A3-C1-C2 domains (Pittman DD & Kaufman RJ 1988; Regan LM & Fay PJ 1995; reviewed by Fay PJ 2004, 2006; Shen BW et al., 2008; Camire RM & Bos MHA 2009; Childers KC et al., 2022). Structural studies reveal a trimeric arrangement of A domains atop juxtaposed C domains (Ngo JCK et al., 2008; Shen BW et al., 2008; reviewed by Childers KC et al., 2022). While several proteases are capable of catalyzing these cleavages in vitro, only thrombin is generally considered the primary physiological activator responsible for cleavage of FVIII:VWF complexes (Eaton D et al. 1986; Hill-Eubanks DC et al. 1989; Lollar P et al. 1988; Pieters J et al. 1989).
This Reactome event describes thrombin-catalyzed cleavage of FVIII at R391, R759 and R1708. The polypeptide FVIII (760-1332) of the C-terminal B domain of the heavy chain is released. The a3 acidic polypeptide on the N-terminal side of the A3 domain of the light chain is also released, however, and as this acidic region mediates the association of FVIII with VWF, the activated FVIIIa is released from VWF (Lollar P et al. 1988; Dagil L et al., 2019). The cleavage of FVIII and its dissociation from VWF allows FVIIIa to form the intrinsic tenase complex with activated factor IX (FIXa) on the surfaces of activated platelets (Regan LM & Fay PJ 1995; Fay PJ et al., 2001; Ngo JCK et al., 2008). This complex enhances the conversion of factor X (FX) to FXa, amplifying the coagulation response (van Dieijen G et al., 1981).
FVIIIa is kinetically unstable, with a half-life of approximately six minutes due to the weak attachment of the A2 domain, which can dissociate or degrade via protein C or antithrombin III (Regan LM et al., 1996; Lenting PJ et al., 1998; reviewed by Stoilova-McPhie S 2021).
Some direct oral anticoagulant (DOAC) drugs are potent, competitive direct thrombin inhibitors (DTIs). They reversibly and specifically bind both clot-bound and free thrombin (unlike warfarin or heparin), as well as inhibiting thrombin-induced platelet aggregation. These drugs can be synthetic organic compounds (dabigatran, argatroban) or recombinant peptides (lepirudin, bivalirudin, desirudin). Dabigatran (brand name Pradexa) is formulated as a lipophilic prodrug, dabigatran etexilate, to promote gastrointestinal absorption before it is metabolised to the active drug. The kidneys excrete the majority (80%) of unchanged drug (Stangier J et al. 2007). Argatroban is a synthetic inhibitor of thrombin derived from L-arginine, which has a relatively short period of binding only to thrombin’s active site (Hursting MJ et al. 1997). It is given intravenously and is metabolised in the liver. Because of its hepatic metabolism, it may be used in patients with renal dysfunction. Lepirudin (brand name Refludan) is a recombinant hirudin derived from yeast cells (Weitz JI et al. 1990). Hirudin is a naturally occurring anticoagulant produced by the salivary glands of medicinal leeches. Bivalirudin (brand name Angiomax, Angiox) is a synthetic analog of hirudin, with a shorter period of binding to thrombin (Gladwell TD 2002). Desirudin (brand name Iprivask) is another recombinant hirudin derivative that directly inhibits free and fibrin-bound thrombin (Graetz TJ et al. 2011). Melagatran is the active drug formed from the prodrug ximelagatran and is a competitive and rapid inhibitor of thrombin (Gustafsson D et al. 1998). DuP 714 is a potent and specific thrombin inhibitor (Chiu AT et al. 1991).
Inputs: factor VIII:von Willebrand factor multimer
Outputs: factor VIIIa + F8(1668-1708) + von Willebrand factor multimer + F8(760-1332)
Takes place in: extracellular region
Enzyme or catalyst: FIIa, serine-type endopeptidase activity (EC 3.4.21.-)
Inhibited by: Extracellular thrombin inactivating complexes | Factor IIa inhibitors:IIa | SERPINE2:GAG:activated thrombin (factor IIa) [plasma membrane]
Where:
  factor VIII:von Willebrand factor multimer = complex of factor VIII, 50 VWF(764-2813)
  factor VIII = complex of F8(20-1332), F8(1668-2351)
  factor VIIIa = complex of F8(1709-2351), F8(392-759), F8(20-391)
  von Willebrand factor multimer = complex of 50 VWF(764-2813)
  Factor IIa inhibitors:IIa = any of Factor IIa inhibitors (compounds):IIa, Factor IIa inhibitors (peptide):IIa
  Factor IIa inhibitors (compounds):IIa = complex of FIIa, Factor IIa inhibitors (compounds)
  Factor IIa inhibitors (compounds) = any of argatroban, dabigatran, melagatran, DUP-714
  argatroban = argatroban [Guide to Pharmacology:6385]
  dabigatran = dabigatran [Guide to Pharmacology:6380]
  melagatran = melagatran [Guide to Pharmacology:6382]
  DUP-714 = Dup-714 [Guide to Pharmacology:8760]
  Factor IIa inhibitors (peptide):IIa = complex of Factor IIa inhibitors (peptide), FIIa
  Factor IIa inhibitors (peptide) = any of bivalirudin (6470), desirudin (6458), lepirudin (6469)
Evidence (PubMed): 35722946, 9469622, 11833835, 21932952, 11278520, 3134349, 14684146, 2505252, 7721754, 8626729, 6782101, 17506785, 3128786, 31349985, 16513527, 33252728, 17965321, 9834200, 9459334, 1930190, 3082357, 18400180, 2384594, 2502206, 19765210
Next: step 7
Leads on, in another pathway, to: Factor VIIIa dissociates (in Regulation of clotting cascade)

Reaction 13: factor VIIIa associates with cell membrane
Cleavage of factor VIII (FVIII) at R1689 disrupts the interaction between FVIII and von Willebrand Factor (VWF), facilitating FVIIIa's dissociation and subsequent high-affinity binding to anionic phospholipid surfaces (Saenko EL et al., 1998). The membrane binding is mediated primarily by the C1 and C2 domains of FVIIIa, which engage phosphatidyl-L-serine (PS) on the membrane surface as shown by structural (Ngo JC et al., 2008; Shen BW et al., 2008; Liu Z et al., 2010; Svensson LA et al., 2013; Madsen JJ et al., 2015; Peters SC et al., 2022; reviewed by Childers KC et al., 2022) and biochemical studies (Gilbert GE et al., 2002; Hsu TC et al., 2008; Meems H et al., 2009; Lu J et al., 2011; Novakovic VA et al., 2011). Cleavage-induced conformational changes in the C2 domain of FVIII likely drive stable membrane association (reviewed by Childers KC et al., 2022). Additional mechanisms, including interactions with fibrin on activated platelets, may contribute to FVIII-membrane association (Gilbert GE et al., 2015). Membrane-bound, thrombin-activated factor VIII (FVIIIa) functions as a cofactor for factor IXa in the FIXa:FVIIIa complex, also known as a tenase (or X-ase) complex. Factors VIIIa and IXa associate with anionic phospholipid surfaces with high affinity (Gilbert GE et al., 1990, Mertens K & Bertina RM 1984; Panteleev et al 2004). Kd values ranging from 0.01 to 4.8 nM have been reported for FVIIIa binding to phospholipids (Gilbert GE et al., 1990, 1992; Spaargaren J et al., 1995; Raut S et al., 1999; Ahmad SS et al., 2000). Studies using physiologic surfaces provide evidence for coordinated binding interactions of the enzyme, cofactor and substrate to discrete surface structures. For example, the presence of both active site-modified factor IXa and factor X increased both the number and the affinity of binding sites on activated platelets for factor VIIIa (Ahmad SS et al., 2000). However classical receptors for the constituents of tenase complex have not been identified (Fay PJ 2004).
Inputs: factor VIIIa [extracellular region]
Outputs: factor VIIIa [plasma membrane]
Evidence (PubMed): 10777612, 1639816, 35722946, 11698391, 10583219, 26162408, 26346528, 2104832, 6334517, 23435097, 14684146, 17965321, 17916745, 7654192, 21210768, 18400180, 20089867, 36387287, 9774404, 15104540, 21156843, 19687511

Reaction 14: factor IXa associates with cell membrane
Activated factor IX (FIXa) binds to anionic phospholipid surfaces with high affinity (Mertens K & Bertina RM 1984, Mertens K et al. 1984; Greengard JS et al. 1986). This binding is mediated by the N-terminal gamma-carboxyglutamic acid (Gla) domain of FIX in the presence of Ca2+ (Jacobs M et al., 1994; Freedman SJ 1996; Huang M et al., 2004). On the surface, FIXa associates with its cofactor FVIIIa, forming the FIXa:FVIIIa complex, known as "tenase" or "X-ase". The FIXa:FVIIIa complex catalyzes the conversion of factor X (FX) to its activated form, FXa (reviewed by Stoilova-McPhie S 2021; Childers KC et al., 2022; Bos MHA et al., 2024). Studies using physiologic surfaces provide evidence for coordinated binding interactions of the enzyme, cofactor and substrate to discrete surface structures. For example, the presence of both (active site-modified) factor IXa and factor X increased both the number and the affinity of binding sites on activated platelets for factor VIIIa (Ahmad SS et al. 2000). However classical receptors for the constituents of factor Xase have not been identified (Fay PJ 2004).
Inputs: factor IXa [extracellular region]
Outputs: F9a [plasma membrane]
Where:
  factor IXa = complex of HC-C335-F9(227-461), 12xCbxE-3D-HC-C178-F9(47-191)
  HC-C335-F9(227-461): with L-cystine (cross-link) at 335
  12xCbxE-3D-HC-C178-F9(47-191): with L-gamma-carboxyglutamic acid at 86, L-gamma-carboxyglutamic acid at 82, L-gamma-carboxyglutamic acid at 79, L-gamma-carboxyglutamic acid at 76, L-gamma-carboxyglutamic acid at 73, L-gamma-carboxyglutamic acid at 72, L-gamma-carboxyglutamic acid at 67, L-gamma-carboxyglutamic acid at 66, L-gamma-carboxyglutamic acid at 63, L-gamma-carboxyglutamic acid at 61, L-gamma-carboxyglutamic acid at 54, L-gamma-carboxyglutamic acid at 53, (2S,3R)-3-hydroxyaspartic acid at 110, L-cystine (cross-link) at 178
  F9a = complex of HC-335-F9(227-461), 12xCbxE-3D-HC-C178-F9(47-191)
  HC-335-F9(227-461): with L-cystine (cross-link) at 335
Evidence (PubMed): 3017409, 10777612, 35722946, 7929250, 6334517, 14722079, 8663165, 38996207, 6334516, 33252728, 14684146

Reaction 15: TMEM16F exposes PS, PE on platelets
This Reactome event shows Ca²⁺-dependent, anoctamin-6 (ANO6)-mediated translocation of phosphatidylserine (PS) and phosphatidylethanolamine (PE) to the external side of the platelet cell surface. Externalized anionic phospholipids serve as a platform for assembly of coagulation complexes.
Sustained increase of intracellular Ca²⁺ disrupts asymmetrical distribution of phospholipids in the cell membranes by inhibiting flippase activity and inducing phospholipid scrambling activity (reviewed by Sakuragi T & Nagata S 2023). ANO6 (also known as TMEM16F) functions as a Ca²⁺-induced phospholipid scramblase (Suzuki J et al., 2010; Clark SR et al., 2013; reviewed by Kunzelmann K et al., 2014). ANO6 translocates negatively charged PS and PE from the inner leaflet to the outer leaflet of the plasma membrane.
In procoagulant platelets, exposed PS (and PE) creates a negatively charged membrane surface, promoting recruitment of blood clotting factors to the platelet cell surface, facilitating the formation of the tenase FIXa:FVIIIa and prothrombinase FXa:FVa complexes on the PS-exposing platelets (reviewed by Lentz BR 2003; Majumder R 2022). FXa:FVa converts prothrombin (FII) to thrombin (FIIa), which in turn activates more FV, FVIII and FXI in positive feedback loops. Furthermore, thrombin cleaves platelet-bound fibrinogen to generate fibrin monomers that upon polymerization form a platelets-fibrin clot.
The significance of ANO6 function in blood coagulation is evident in patients with Scott syndrome, a bleeding disorder, where loss-of-function mutations in ANO6 lead to diminished PS exposure on the platelet surface (Suzuki J et al., 2010; Montague SJ et al., 2024). The defective scramblase activity and bleeding phenotype was also observed in ANO6 (TMEM16F) knockout mice, which serve as a model for Scott syndrome (Yang H et al., 2012; Fujii T et al., 2015; Mattheij NJA et al., 2016).
In addition to its (Ca²⁺)-dependent phospholipid scramblase activity, ANO6 can function as an ion channel (Yang H et al., 2012). Structural and biochemical studies using mouse Ano6 reveal that Ca²⁺ binds Ano6 directly to initiate both ion currents and lipid translocation (Alvadia C et al., 2019; Le T et al., 2019; Feng S et al., 2019). However, ANO6 undergoes two alternate conformational rearrangements to regulate these two functions (Alvadia C et al., 2019; Le T et al., 2019; Feng S et al., 2019, 2023; Jia Z et al., 2022). Scramblase activity of mammalian ANO6 may also contribute to extracellular vesiculation in various cell types including platelets, neutrophils and T cells (Fujii T et al., 2015; Headland SE et al., 2015; Hu Y et al., 2016; Bricogne C et al., 2019; Han TW et al., 2019).
Inputs: APLs [cytoplasmic side of plasma membrane]
Outputs: APLs [external side of plasma membrane]
Enzyme or catalyst: TMEM16F:Ca2+ [plasma membrane], phospholipid scramblase activity
Where:
  APLs = any of PE, PS
  PE = phosphatidylethanolamine zwitterion
  PS = 3-sn-phosphatidyl-L-serine
  TMEM16F:Ca2+ = complex of 2 Ca2+, 2 ANO6
Evidence (PubMed): 23748496, 30622179, 31291589, 21107324, 23021219, 26481309, 26417084, 38492852, 26606969, 31015464, 35978550, 23530199, 12814644, 27810927, 36098799, 37573365, 30679690, 37106071, 30785399

Genes (21): 6458, 6469, 6470, ANO6, F10, F11, F2, F5, F8, F9, GP1BA, GP1BB, GP5, GP9, PROC, PROS1, SERPINA5, SERPINC1, SERPIND1, SERPINE2, VWF